Pathway: molybdopterin biosynthesis
Organism: Methanosarcina mazei (strain ATCC BAA-159 / DSM 3647 / Goe1 / Go1 / JCM 11833 / OCM 88) (Methanosarcina frisia)

Class: Cofactor biosynthesis

Member: Probable GTP 3',8-cyclase, gene moaA (MM_1393), UniProt Q8PX29, EC 4.1.99.22
  GTP + AH2 + S-adenosyl-L-methionine = (8S)-3',8-cyclo-7,8-dihydroguanosine 5'-triphosphate + 5'-deoxyadenosine + L-methionine + A + H(+) [RHEA:49576]
  Cofactors: [4Fe-4S] cluster
  Evidence for the pathway: by sequence model
Member: Probable cyclic pyranopterin monophosphate synthase, gene moaC (MM_2206), UniProt Q8PUX2, EC 4.6.1.17
  (8S)-3',8-cyclo-7,8-dihydroguanosine 5'-triphosphate = cyclic pyranopterin phosphate + diphosphate [RHEA:49580]
  Function: Catalyzes the conversion of (8S)-3',8-cyclo-7,8-dihydroguanosine 5'-triphosphate to cyclic pyranopterin monophosphate (cPMP).
  Evidence for the pathway: by sequence model
